Pathway: pyridoxal 5'-phosphate biosynthesis
Organism: Treponema denticola (strain ATCC 35405 / DSM 14222 / CIP 103919 / JCM 8153 / KCTC 15104)

Class: Cofactor biosynthesis

Member: Pyridoxal 5'-phosphate synthase subunit PdxS, gene pdxS (TDE_0456), UniProt Q73QI7, EC 4.3.3.6
  aldehydo-D-ribose 5-phosphate + D-glyceraldehyde 3-phosphate + L-glutamine = pyridoxal 5'-phosphate + L-glutamate + phosphate + 3 H2O + H(+) [RHEA:31507]
  Function: Catalyzes the formation of pyridoxal 5'-phosphate from ribose 5-phosphate (RBP), glyceraldehyde 3-phosphate (G3P) and ammonia. The ammonia is provided by the PdxT subunit. Can also use ribulose 5-phosphate and dihydroxyacetone phosphate as substrates, resulting from enzyme-catalyzed isomerization of RBP and G3P, respectively.
  Evidence for the pathway: by sequence model
